Category: Miscellaneous
Organism: Homo sapiens
Source: Surfaceome, mainclass

Members (413):
- 113, AMIGO1, AMIGO2, AMIGO3, ANO1, ANO2, ANO3, ANO5, ANO6, ANO7, ANO9, BCAM, BTN1A1, BTN2A1, BTN2A2, BTN2A3P, BTN3A1, BTN3A2, BTN3A3, BTNL3, BTNL9, CADM1, CADM2, CADM3, CD151, CD200, CD22, CD276, CD33, CD37, CD53, CD63, CD82, CD86, CD9, CDH1, CDH10, CDH11, CDH12, CDH13, CDH15, CDH16, CDH17, CDH18, CDH19, CDH2, CDH20, CDH22, CDH23, CDH24
- CDH26, CDH3, CDH4, CDH5, CDH6, CDH7, CDH8, CDH9, CDHR1, CDHR2, CDHR4, CDHR5, CEACAM1, CEACAM19, CEACAM20, CEACAM21, CEACAM3, CEACAM4, CEACAM5, CEACAM6, CEACAM7, CEACAM8, CHL1, CLDN1, CLDN10, CLDN11, CLDN12, CLDN15, CLDN16, CLDN18, CLDN19, CLDN2, CLDN20, CLDN22, CLDN24, CLDN3, CLDN4, CLDN6, CLDN7, CLDN8, CLDN9, CLMP, CLSTN1, CLSTN2, CLSTN3, CRB1, CRB2, CRB3, CRTAM, CSMD1
- CSMD2, DCHS1, DCHS2, DLK1, DLK2, DLL1, DLL3, DLL4, DSC1, DSC2, DSC3, DSCAM, DSCAML1, DSG1, DSG2, DSG3, DSG4, EFNB1, EFNB2, EFNB3, ELFN1, ELFN2, EMP1, EMP2, EMP3, ERMAP, ERVFC1, ERVFRD-1, ERVK-18, ERVK-19, ERVK-21, ERVK-24, ERVK-25, ERVK-6, ERVK-8, ERVK-9, ERVK13-1, ERVMER34-1, ERVPABLB-1, ERVS71-1, ERVV-1, ERVV-2, ERVW-1, F11R, FAT1, FAT2, FAT3, FAT4, FLRT1, FLRT2
- FLRT3, GJA1, GJA3, GJA4, GJB1, GJB2, GJB3, GJB4, GJB5, GJB6, GJB7, GJC2, GJC3, GJD2, GP1BA, GP1BB, GP5, HERVK, HHLA2, HLA-A, HLA-B, HLA-C, HLA-DMA, HLA-DMB, HLA-DOA, HLA-DOB, HLA-DPA1, HLA-DPB1, HLA-DQA1, HLA-DQA2, HLA-DQB1, HLA-DRA, HLA-DRB1, HLA-DRB3, HLA-DRB4, HLA-DRB5, HLA-E, HLA-F, HLA-G, HLA-H, ICOSLG, IGSF9, IGSF9B, ISLR2, ITM2B, ITM2C, JAG1, JAG2, JAM2, JAML
- KIRREL1, KIRREL2, KIRREL3, L1CAM, LHFPL1, LHFPL4, LHFPL5, LHFPL7, LIM2, LINGO1, LINGO2, LINGO3, LINGO4, LRFN1, LRFN2, LRFN3, LRFN4, LRFN5, LRIG1, LRIG2, LRIG3, LRIT1, LRIT2, LRIT3, LRRC15, LRRC19, LRRC24, LRRC25, LRRC32, LRRC37A, LRRC37A2, LRRC37A3, LRRC37B, LRRC38, LRRC3B, LRRC4, LRRC4B, LRRC4C, LRRC52, LRRN1, LRRN2, LRRN3, LRRN4, LRRTM2, LRRTM3, LRRTM4, LRTM1, LRTM2, MAG, MICA
- MICB, MILR1, MPZ, MPZL1, MPZL2, MPZL3, MS4A1, MS4A15, MS4A6A, MYADM, MYOF, NCAM1, NCAM2, NFASC, NLGN1, NLGN2, NLGN3, NLGN4X, NLGN4Y, NRCAM, NRROS, PCDH1, PCDH10, PCDH11X, PCDH11Y, PCDH12, PCDH15, PCDH17, PCDH18, PCDH19, PCDH20, PCDH7, PCDH8, PCDH9, PCDHB1, PCDHB10, PCDHB11, PCDHB12, PCDHB13, PCDHB14, PCDHB15, PCDHB16, PCDHB2, PCDHB3, PCDHB4, PCDHB5, PCDHB6, PCDHB7, PCDHB8, PCDHB9
- PCDHGA12, PCDHGA5, PRPH2, Q9N2J8, Q9N2K0, RAET1E, RAET1G, RAET1L, RNFT1, SDK1, SDK2, SEMA4A, SEMA4B, SEMA4C, SEMA4D, SEMA4F, SEMA4G, SEMA5A, SEMA5B, SEMA6A, SEMA6B, SEMA6C, SEMA6D, SGCA, SGCB, SGCD, SGCE, SGCZ, SIGLEC10, SIGLEC11, SIGLEC12, SIGLEC14, SIGLEC15, SIGLEC16, SIGLEC5, SIGLEC6, SIGLEC7, SIGLEC8, SIGLEC9, SIRPA, SIRPB1, SIRPB2, SIRPG, SLITRK1, SLITRK2, SLITRK3, SLITRK4, SLITRK5, SLITRK6, SNHG28
- SYNPR, SYP, SYPL1, TENM1, TENM2, TENM3, TENM4, TIGIT, TM4SF1, TM4SF18, TM4SF20, TM4SF4, TM4SF5, TM9SF1, TM9SF2, TM9SF3, TM9SF4, TMED7, TMEM132A, TMEM132B, TMEM132C, TMEM132D, TMEM132E, TMEM30A, TMEM30CP, TMEM63A, TMEM63B, TMEM63C, TPBG, TPBGL, TRIL, TSPAN1, TSPAN11, TSPAN13, TSPAN14, TSPAN15, TSPAN17, TSPAN18, TSPAN2, TSPAN3, TSPAN31, TSPAN33, TSPAN4, TSPAN5, TSPAN6, TSPAN7, TSPAN8, TSPAN9, ULBP1, ULBP2
- ULBP3, UPK1A, UPK1B, UPK3A, UPK3B, UPK3BL1, VASN, VSIG1, VSIG10L, VSIG2, VSIG8, VSTM1, VTCN1